4'-O-methylalpinumisoflavone
Homo sapiens, Comparative Toxicogenomics Database, MeSH C507553

Interactions in context:
- 4'-O-methylalpinumisoflavone inhibits the reaction [Oxygen deficiency results in increased expression of CDKN1A mRNA] (PMID 19091749)
- 4'-O-methylalpinumisoflavone inhibits the reaction [1,10-phenanthroline deficiency results in increased activity of HIF1A protein] (PMID 19091749)
- 4'-O-methylalpinumisoflavone inhibits the reaction [Oxygen deficiency results in increased activity of HIF1A protein] (PMID 19091749)
- 4'-O-methylalpinumisoflavone inhibits the reaction [Oxygen deficiency results in increased expression of HIF1A protein] (PMID 19091749)
- 4'-O-methylalpinumisoflavone inhibits the reaction [Oxygen deficiency results in increased expression of SLC2A1 mRNA] (PMID 19091749)
- 4'-O-methylalpinumisoflavone inhibits the reaction [Oxygen deficiency results in increased expression of VEGFA mRNA] (PMID 19091749)
- 4'-O-methylalpinumisoflavone inhibits the reaction [Oxygen deficiency results in increased expression of VEGFA protein] (PMID 19091749)
- 4'-O-methylalpinumisoflavone inhibits the reaction [Oxygen deficiency results in increased secretion of VEGFA protein] (PMID 19091749)
